Pathway figure: Sodium para-aminosalicylic acid ameliorates lead-induced hippocampal neuronal apoptosis by suppressing the activation of the IP3R-Ca2+-ASK1-p38 signaling pathway
Paper: Sodium para-aminosalicylic acid ameliorates lead-induced hippocampal neuronal apoptosis by suppressing the activation of the IP3R-Ca2+-ASK1-p38 signaling pathway. Zhao-cong Li, et al. Ecotoxicol Environ Saf. ;241:113829-113829. PMC9452829, F8
Text mining of the figure suggests these Homo sapiens genes: AIMP2, SMR3B, CACNA1D, MAP3K5, COL1A1, COL1A2, CRK, MAPK14, MAPK1, GRAP2, AHSA1, POLDIP2, MAPK11, MAPK12, MAPK13, BAX

Caption: Schematic diagram summarizing the role of PAS-Na in Pb-induced neuronal apoptosis.
